Pathway: thiamine diphosphate biosynthesis
Organism: Leptospira borgpetersenii serovar Hardjo-bovis (strain L550)

Class: Cofactor biosynthesis

Member: Phosphomethylpyrimidine synthase, gene thiC (LBL_2674), UniProt Q04Y23, EC 4.1.99.17
  5-amino-1-(5-phospho-beta-D-ribosyl)imidazole + S-adenosyl-L-methionine = 4-amino-2-methyl-5-(phosphooxymethyl)pyrimidine + CO + 5'-deoxyadenosine + formate + L-methionine + 3 H(+) [RHEA:24840]
  Cofactors: [4Fe-4S] cluster
  Function: Catalyzes the synthesis of the hydroxymethylpyrimidine phosphate (HMP-P) moiety of thiamine from aminoimidazole ribotide (AIR) in a radical S-adenosyl-L-methionine (SAM)-dependent reaction.
  Evidence for the pathway: by sequence model

Sub-pathway: 4-methyl-5-(2-phosphoethyl)-thiazole from 5-(2-hydroxyethyl)-4-methylthiazole
Step 1 of 1: Hydroxyethylthiazole kinase, gene thiM (LBL_2553), UniProt Q04YC8, EC 2.7.1.50
  5-(2-hydroxyethyl)-4-methylthiazole + ATP = 4-methyl-5-(2-phosphooxyethyl)-thiazole + ADP + H(+) [RHEA:24212]
  Cofactors: Mg(2+)
  Evidence for the pathway: by sequence model
